CMP-3-deoxy-D-manno-octulosonate biosynthesis in Burkholderia pseudomallei (strain 668)

Class: Nucleotide-sugar biosynthesis

Sub-pathway: CMP-3-deoxy-D-manno-octulosonate from 3-deoxy-D-manno-octulosonate and CTP
Step 1 of 1: 3-deoxy-manno-octulosonate cytidylyltransferase, gene kdsB (BURPS668_0925), UniProt A3N6K5, EC 2.7.7.38
  3-deoxy-alpha-D-manno-oct-2-ulosonate + CTP = CMP-3-deoxy-beta-D-manno-octulosonate + diphosphate [RHEA:23448]
  Location: Cytoplasm
  Evidence for the pathway: by sequence model
